Activation, caspases
Key event 2188, AOP-Wiki

Level of organisation: Cellular
Upstream events: Unfolded Protein Response; Accumulation of misfolded proteins; Increase, Cytochrome c release; Increase, Endoplasmic reticulum stress
Downstream events: Increase, Cell death; Increase, Cell injury/death

Part of:
- Calcium overload in dopaminergic neurons of the substantia nigra leading to parkinsonian motor deficits (AOP 464, as key event)
- ROS formation leading to growth inhibition modulated by the Keap1–Nrf2 antioxidant response (AOP 647, as key event)